Reaction: H2O + L-Leucyl-L-leucine <-> 2 L-Leucine (SABIO-RK)

Lactobacillus helveticus: Dipeptidases (EC 3.4.13). Source: Purification and Characterization of a Dipeptidase from Lactobacillus helveticus SBT 2171 (PMID 16535128).
  - H2O + L-Leucyl-L-leucine => L-Leucine; cofactor Divalent metal; rate law Michaelis-Menten; pH 7.5, 30 °C; concentration(L-Leucyl-L-leucine) 0 to 0.001 M, kcat 67 s^-1, Vmax 0.002667 mol s^-1 g^-1, Km(L-Leucyl-L-leucine) 0.0005 M
Lactococcus lactis subsp. cremoris: enzyme. Source: Purification and Characterization of a Dipeptidase from Streptococcus cremoris Wg2 (PMID 16347537).
  - H2O + L-Leucyl-L-leucine => L-Leucine; rate law Michaelis-Menten; pH 7.6, 30 °C; Vmax 0.06167 mol s^-1 g^-1, kcat 2900 s^-1, Km(L-Leucyl-L-leucine) 0.0016 M
Lactococcus lactis subsp. cremoris: Dipeptidases (EC 3.4.13), Q9AH13. Source: Purification and characterisation of a lactococcal aminoacylase (PMID 12682714).
  - L-Leucyl-L-leucine + H2O => L-Leucine; rate law Michaelis-Menten; recombinant; pH 7, 30 °C; Km(L-Leucyl-L-leucine) 0.0091 ± 0.0008 M, concentration(L-Leucyl-L-leucine) 0.001 to 0.04 M, concentration(unknown compound) 0.02 mg/ml, Vmax 0.00155 ± 0.0002533 mol s^-1 g^-1